motor nerve development enabled by ypel3 Drer
GO-CAM causal activity model. Organism: Danio rerio.
Gene products: ypel3

Activities:
1. activity of ypel3 [PMID 32544203]
   is causally upstream of or within spinal cord oligodendrocyte cell differentiation [PMID 32544203]
2. activity of ypel3 [PMID 32544203]
   is causally upstream of or within step 3 (filopodium assembly) [PMID 32544203]
3. filopodium assembly
   occurs in: oligodendrocyte
4. activity of ypel3 [PMID 32544203]
   is causally upstream of or within Schwann cell development [PMID 32544203]